Pathway figure: Downstream effectors potentially mediating methionine restriction health benefits
Paper: Methionine restriction and mimetics to ameliorate human aging and disease. Andrey A Parkhitko, et al. Trends Endocrinol Metab. 2026 Jun;37(6). PMC13263109, F2
Text mining of the figure suggests these Homo sapiens genes: ATF4, SAMTOR, IGF1, FGF21, MSRA

Caption: Methionine restriction (MetR) initiates a variety of adaptive responses that collectively promote stress resistance and delay aging. Limitation of methionine (Met) availability is sensed as amino acid deprivation which activates integrated stress response (ISR) through general control nonderepressible 2 (GCN2) and induction of activating transcription factor 4 (ATF4). Reduced intracellular Met decreases synthesis of S-adenosylmethionine (SAM), the universal methyl donor, thereby modulating the activity of multiple classes of methyltransferases. This leads to widespread epigenetic reprogramming, such as hypomethylation of DNA and RNA, as well as altered histone methylation patterns (e.g., reduced H3K4me3, H3K27me3, and H3K9me2). MetR also promotes NRF2-dependent antioxidant responses, enhancing the expression of cytoprotective genes regulated by antioxidant response elements (AREs). Systemically, MetR reduces circulating insulin-like growth factor 1 (IGF-1) while increasing fibroblast growth factor 21 (FGF-21) and adiponectin, shifting the system towards improved insulin sensitivity, lipid metabolism, and metabolic flexibility. At the cellular level, MetR stimulates autophagy, facilitating the clearance of damaged proteins and organelles, and preserving proteostasis. Furthermore, MetR reduces the accumulation of oxidized methionine (methionine sulfoxide, MetSO) by upregulating methionine sulfoxide (MetSO) reductase A (MsrA) and limiting oxidative damage. Finally, decreased SAM availability attenuates SAMTOR–GATOR1–mTOR complex 1 (mTORC1) signaling, and promoting catabolic, pro-longevity pathways. Together, these interconnected processes highlight the role of MetR as a potent metabolic intervention for enhancing cellular resilience and organismal healthspan
